NCR3: pathway-derived functional interactions
Reactome functional interaction network. Organism: Homo sapiens.

- NCR3 is functionally linked, without direction, to [same complex, shared input] NCR3LG1.
- NCR3 is functionally linked, without direction, to [same complex] CD247, FCGR1A.